Mcm2-7 complex (Mcm2-7 complex [nucleoplasm])
Signalling relations curated in SPIKE. Organism: Homo sapiens.
Generated from Reactome Mcm2_7_complex__nucleoplasm_1. Matched to Reactome Mcm4,6,7 complex [nucleoplasm]

Complex with members: CDT1:CDC6:ORC:origin complex, MCM2-7, MCM3, MCM6, MCM2, MCM4, MCM5, MCM7